Pathway figure: Beta-AR signaling in cardiomyocytes under physiological condition
Paper: New Insights in Cardiac β-Adrenergic Signaling During Heart Failure and Aging. Claudio de Lucia, et al. Front Pharmacol. 2018;9:904. PMC6095970, FIGURE 2

Caption: β-AR signaling in cardiomyocytes under physiological condition (A), during heart failure (B), and during cardiac aging (C). Physiological conditions (A): GRK2 phosphorylates β-ARs in cardiomyocytes and regulates contractility via AC-PKA pathway activation. Heart failure (B): Increased circulating CAs led to hyper-stimulation of β-ARs and GRK2 upregulation in cardiomyocytes, resulting in desensitization/downregulation of β-ARs, ultimately leading to reduction of contractility. Aging heart (C): Aging is characterized by increased circulating CAs with desensitization/downregulation of cardiomyocyte β-ARs (GRK2 is unchanged and the mechanism of β-AR dysfunction is still unknown) and decreased contractility. AC activity is reduced leading to decreased levels of cAMP. CAs, catecholamines; β-AR, β-adrenergic receptor; G-protein subunits: Gα (Gαs or Gαi), Gβ, Gγ; GRK2, G protein-coupled receptor kinase 2; AC, adenylyl cyclase; ATP, adenosine tri-phosphate; cAMP, cyclic adenosine mono-phosphate; PKA, protein kinase A. A blue arrow is used when a stimulatory mechanism is involved while a red bar-headed line is used for an inhibitory mechanism. Thicker arrow means upregulation while thinner arrow means downregulation.
